EC 1.13.11.60: linoleate 8R-lipoxygenase (BRENDA) (part 3 of 3)
Reaction: linoleate + O2 = (8R,9Z,12Z)-8-hydroperoxyoctadeca-9,12-dienoate

pH optimum:
- the maximum activity for the conversion of linoleic acid to (9Z,12Z)-8-hydroperoxyoctadeca-9,12-dienoic acid (8-HPODE) by 8-dioxygenase in the N-terminal domain of 7,8-LDS is observed at pH 7.0 and 20°C, whereas that for the conversion of linoleic acid to (9Z,12Z)-7,8-dihydroxyoctadeca-9,12-dienoic acid (7,8-DiHODE) by the whole enzyme is observed at pH 6.5 and 40°C; Colletotrichum gloeosporioides [Seo 2016a]
- 6.5; Penicillium oxalicum [Seo 2019]
- 6.5 (maximum of bifunctional enzyme); Colletotrichum gloeosporioides [Seo 2016a]
- 6.5 (whole enzyme activity); Colletotrichum gloeosporioides [Seo 2016a]
- 7 (N-terminal domain activity); Colletotrichum gloeosporioides [Seo 2016a]
- 7 (maximum of 8-diogenase reaction); Colletotrichum gloeosporioides [Seo 2016a]
- 7.2 (assay at); Aspergillus nidulans [Brodhun 2009]
- 7.2-7.4; Gaeumannomyces graminis [Su 1996]
- 7.2-7.6; Gaeumannomyces graminis [Brodowsky 1994a]
- 7.4 (assay at); Gaeumannomyces graminis [Su 1995]
- 7.5 (assay at); Colletotrichum gloeosporioides [Seo 2016b]

Temperature optimum:
- assay at; Fusarium oxysporum, Colletotrichum graminicola [Sooman 2015]
- 20 °C (N-terminal domain activity); Colletotrichum gloeosporioides [Seo 2016a]
- 20 °C (maximum of 8-diogenase reaction); Colletotrichum gloeosporioides [Seo 2016a]
- 24 °C (assay at); Aspergillus nidulans [Brodhun 2009]
- 25 °C; Penicillium oxalicum [Seo 2019]
- 37 °C (assay at); Colletotrichum gloeosporioides [Seo 2016b]
- 40 °C (maximum of whole enzyme); Colletotrichum gloeosporioides [Seo 2016a]
- 40 °C (whole enzyme activity); Colletotrichum gloeosporioides [Seo 2016a]

Temperature range:
- incubation at room temperature augments the non-enzymatic formation of epoxy alcohols; Fusarium oxysporum, Colletotrichum graminicola [Sooman 2015]

pI:
- 5.2 (chromatofocusing); Gaeumannomyces graminis [Su 1996]
- 6.1-6.3 (isoelectric focusing); Gaeumannomyces graminis [Su 1995]

pH stability:
- 5-9 (stable); Gaeumannomyces graminis [Brodowsky 1994a]

Thermal stability:
- 20-50 °C (purified recombinant enzyme, 2 h, the activities of whole 7,8-LDS and 8-dioxygenase in the N-terminal domain decrease as temperature increases. The N-terminal domain demonstrates a greater thermal stability than the C-terminal domain. The whole enzyme activity presentes 72% of the initial activity at 40°C after 2 h, while 8-dioxygenase activity in the N-terminal domain is 90%); Colletotrichum gloeosporioides [Seo 2016a]
- 50 °C (the enzyme exhibits 28% of its initial activity at 50°C after 2 h); Penicillium oxalicum [Seo 2019]

Stability:
- 8R-dioxygenase is unstable during purification. It can be stabilized by glutathione, glutathione peroxidase and ethylenediaminetetraacetic acid; Gaeumannomyces graminis [Su 1995]
- repeated freezing and thawing, particularly of dilute enzyme solutions, inactivates the enzyme; Gaeumannomyces graminis [Su 1996]
- the enzyme is quite unstable at the early steps of purification, but active fractions from anion-exchange chromatography can be kept for 1 week on ice with only a small loss of enzyme activity; Gaeumannomyces graminis [Su 1996]

Storage:
- -80°C, stable; Gaeumannomyces graminis [Su 1996]

Organic solvents:
- DMSO (maximum activity in presence of 2.5% DMSO); Colletotrichum gloeosporioides [Seo 2016a]
- urea (the enzyme can be incubated in 4 M urea for 1 h, followed by desalting, with only partial loss of enzyme activity); Gaeumannomyces graminis [Su 1996]

Cloning:
- expressed in Escherichia coli Star (DE3) cells; Paracoccidioides brasiliensis, Blastomyces dermatitidis [Oliw 2020]
- expressed in Escherichia ER2566 cells; Penicillium oxalicum [Seo 2019]
- expressed in Spodoptera frugiperda (Sf21) insect cells with native 8R-dioxygenase and hydroperoxide isomerase activities; Gaeumannomyces graminis [Garscha 2008b]
- expression in Escherichia coli; Aspergillus nidulans, Colletotrichum gloeosporioides [Brodhun 2009, Seo 2016a, Seo 2016b]
- expression in Escherichia coli and in insect cells; Gaeumannomyces graminis, Aspergillus fumigatus [Hoffmann 2010]
- expression in Pichia pastoris changes the position and stereospecificity of a hydroperoxide isomerase possibly due to N- or O-linked mannosides in the vicinity of the heme group, whereas the 8(R)-dioxygenase activity is identical with native 7,8-linoleate diol synthase; Gaeumannomyces graminis [Garscha 2008a]
- expression in SF21 cells; Gaeumannomyces graminis [Garscha 2009]
- expression of wild-type and mutant enzymes in Escherichia coli strain BL21; Aspergillus fumigatus, Gaeumannomyces graminis [Hoffmann 2013]
- gene GLRG_10013, phylogenetic analysis; Colletotrichum graminicola [Sooman 2015]
- phylogenetic tree, recombinant expression of wild-type and mutant His-tagged enzymes in Escherichia coli strain ER2566; Colletotrichum gloeosporioides [Seo 2016a]
- recombinant expression of His-tagged enzyme in Escherichia coli strain ER2566; Colletotrichum gloeosporioides [Seo 2016b]

Purification:
- His-Trap column chromatography; Penicillium oxalicum [Seo 2019]
- partial; Gaeumannomyces graminis [Su 1995]
- recombinant His-tagged wild-enzyme from Escherichia coli strain ER2566 by nickel affinity chromatography; Colletotrichum gloeosporioides [Seo 2016b]
- recombinant His-tagged wild-type and mutant enzymes 8fold from Escherichia coli strain ER2566 by nickel affinity chromatography; Colletotrichum gloeosporioides [Seo 2016a]

Application:
- synthesis (production of (7S,8S)-7,8-dihydroxy-(9Z,12Z)-octadecadienoic acid from linoleic acid by recombinant Escherichia coli. The optimal reaction conditions are pH 7.0, 18.6°C, 10.8% (v/v) dimethyl sulfoxide, 44.9 g/l cells, and 14.3 g/l linoleic acid, with agitation at 256 rpm. Under these conditions, recombinant cells produce 7,8-dihydroxy unsaturated fatty acids in the range of 7.0-9.8 g/l from 14.3 g/l linoleic acid, 14.3 g/l oleic acid, and plant oil hydrolysates such as waste oil and olive oil containing 14.3 g/l linoleic acid or oleic acid); Colletotrichum gloeosporioides [Seo 2016b]

Names used:
- 5,8-LDS; Aspergillus fumigatus, Aspergillus clavatus [Hoffmann 2010, Jernerén 2010, Hoffmann 2013]
- 5,8-LDS (bifunctional enzyme); Aspergillus fumigatus [Hoffmann 2010]
- 5,8-linoleate diol synthase; Aspergillus fumigatus, Aspergillus clavatus [Hoffmann 2010, Jernerén 2010, Hoffmann 2013]
- 5,8-linoleate diol synthase (bifunktional enzyme); Aspergillus fumigatus [Hoffmann 2010]
- 6,8-diol synthase; Penicillium oxalicum [Seo 2019]
- 6R,8R-linoleate diol synthase; Penicillium oxalicum [Seo 2019]
- 6R,8RLDS; Penicillium oxalicum [Seo 2019]
- 7,8-diol synthase; Colletotrichum gloeosporioides [Seo 2016b]
- 7,8-LDS; Gaeumannomyces graminis, Colletotrichum gloeosporioides [Garscha 2008a, Hoffmann 2013, Seo 2016b]
- 7,8-LDS (bifunctional enzyme); Gaeumannomyces graminis [Garscha 2008b, Garscha 2009, Hoffmann 2010]
- 7,8-linoleate diol synthase; Gaeumannomyces graminis, Colletotrichum gloeosporioides [Hoffmann 2013, Seo 2016b]
- 7,8-linoleate diol synthase (bifunctional enzyme); Gaeumannomyces graminis [Garscha 2008b, Garscha 2009]
- 7,8-linoleate diol synthase (bifunktional enzyme); Gaeumannomyces graminis [Hoffmann 2010]
- 8(R)-dioxygenase; Gaeumannomyces graminis [Garscha 2008a]
- 8,11-hydroperoxide isomerase; Colletotrichum gloeosporioides [Seo 2016a]
- 8-DOX; Aspergillus fumigatus, Gaeumannomyces graminis [Hoffmann 2010]
- 8R-dioxygenase; Gaeumannomyces graminis, Aspergillus fumigatus, Rhizoctonia solani [Garscha 2008b, Hoffmann 2010, Oliw 2018b]
- 8R-DOX; Gaeumannomyces graminis, Rhizoctonia solani [Brodowsky 1994b, Oliw 2018b]
- 8R-DOX-5,8-LDS; Paracoccidioides brasiliensis, Blastomyces dermatitidis [Oliw 2020]
- 8R-DOX-7,8-LDS; Gaeumannomyces graminis [Oliw 2018a]
- 8R-DOX-LDS; Rhizoctonia solani [Oliw 2018b]
- dioxygenase-cytochrome P450; Colletotrichum graminicola [Sooman 2015]
- DOX-CYP; Colletotrichum graminicola [Sooman 2015]
- EGE82165; Blastomyces dermatitidis [Oliw 2020]
- FOXB_09952; Fusarium oxysporum [Sooman 2015]
- GLRG_10013; Colletotrichum graminicola [Sooman 2015]
- linoleate 7,8-LDS; Colletotrichum graminicola [Sooman 2015]
- linoleate 8,11-LDS; Colletotrichum graminicola [Sooman 2015]
- linoleate diol synthase; Colletotrichum graminicola [Sooman 2015]
- linoleic acid 8R-dioxygenase; Gaeumannomyces graminis [Brodowsky 1994b, Su 1995]
- ODH51007; Paracoccidioides brasiliensis [Oliw 2020]
- orphan DOX-CYP; Colletotrichum graminicola [Sooman 2015]
- PpoA; Aspergillus nidulans, Aspergillus clavatus, Paracoccidioides brasiliensis, Blastomyces dermatitidis [Brodhun 2009, Jernerén 2010, Oliw 2020]

References:
[Su 1996] Su, C.; Oliw, E.H. Purification and characterization of linoleate 8-dioxygenase from the fungus Gaeumannomyces graminis as anovel hemoprotein (1996), J. Biol. Chem., 271, 14112-14118.
[Brodowsky 1994a] Brodowsky, I.D.; Hamberg, M.; Oliw, E.H. BW A4C and other hydroxamic acids are potent inhibitors of linoleic acid 8R-dioxygenase of the fungus Gaeumannomyces graminis (1994), Eur. J. Pharmacol., 254, 43-47.
[Brodowsky 1994b] Brodowsky, I.D.; Zhang, L.Y.; Oliw, E.H.; Hamberg, M. Linoleic acid 8R-dioxygenase and hydroperoxide isomerase of the fungus Gaeumannomyces graminis. Mechanism of catalysis and inhibition (1994), Ann. N. Y. Acad. Sci., 744, 314-316.
[Su 1995] Su, C.; Brodowsky, I.D.; Oliw, E.H. Studies on linoleic acid 8R-dioxygenase and hydroperoxide isomerase of the fungus Gaeumannomyces graminis (1995), Lipids, 30, 43-50.
[Garscha 2008a] Garscha, U.; Oliw, E. Pichia expression and mutagenesis of 7,8-linoleate diol synthase change the dioxygenase and hydroperoxide isomerase (2008), Biochem. Biophys. Res. Commun., 373, 579-583.
[Garscha 2008b] Garscha, U.; Oliw, E.H. Critical amino acids for the 8(R)-dioxygenase activity of linoleate diol synthase. A comparison with cyclooxygenases (2008), FEBS Lett., 582, 3547-3551.
[Brodhun 2009] Brodhun, F.; Goebel, C.; Hornung, E.; Feussner, I. Identification of PpoA from Aspergillus nidulans as a fusion protein of a fatty acid heme dioxygenase/peroxidase and a cytochrome P450 (2009), J. Biol. Chem., 284, 11792-11805.
[Garscha 2009] Garscha, U.; Oliw, E.H. Leucine/valine residues direct oxygenation of linoleic acid by (10R)- and (8R)-dioxygenases: expression and site-directed mutagenesis oF (10R)-dioxygenase with epoxyalcohol synthase activity (2009), J. Biol. Chem., 284, 13755-13765.
[Hoffmann 2010] Hoffmann, I.; Jerneren, F.; Garscha, U.; Oliw, E.H. Expression of 5,8-LDS of Aspergillus fumigatus and its dioxygenase domain. A comparison with 7,8-LDS, 10-dioxygenase, and cyclooxygenase (2010), Arch. Biochem. Biophys., 506, 216-222.
[Jernerén 2010] Jernerén, F.; Garscha, U.; Hoffmann, I.; Hamberg, M.; Oliw, E.H. Reaction mechanism of 5,8-linoleate diol synthase, 10R-dioxygenase, and 8,11-hydroperoxide isomerase of Aspergillus clavatus (2010), Biochim. Biophys. Acta, 1801, 503-507.
[Hoffmann 2013] Hoffmann, I.; Oliw, E.H. 7,8- and 5,8-linoleate diol synthases support the heterolytic scission of oxygen-oxygen bonds by different amide residues (2013), Arch. Biochem. Biophys., 539, 87-91.
[Seo 2016a] Seo, M.J.; Shin, K.C.; An, J.U.; Kang, W.R.; Ko, Y.J.; Oh, D.K. Characterization of a recombinant 7,8-linoleate diol synthase from Glomerella cingulate (2016), Appl. Microbiol. Biotechnol., 100, 3087-3099 .
[Seo 2016b] Seo, M.J.; Kang, W.R.; Shin, K.C.; Oh, D.K. Production of 7,8-dihydroxy unsaturated fatty acids from plant oils by whole recombinant cells expressing 7,8-linoleate diol synthase from Glomerella cingulata (2016), J. Agric. Food Chem., 64, 8555-8562 .
[Sooman 2015] Sooman, L.; Oliw, E.H. Discovery of a novel linoleate dioxygenase of Fusarium oxysporum and linoleate diol synthase of Colletotrichum graminicola (2015), Lipids, 50, 1243-1252 .
[Oliw 2020] Oliw, E.H. Linoleate diol synthase related enzymes of the human pathogens Histoplasma capsulatum and Blastomyces dermatitidis (2020), Arch. Biochem. Biophys., 696, 108669 .
[Oliw 2018a] Oliw, E.H. Polyunsaturated C18 fatty acids derivatized with Gly and Ile as an additional tool for studies of the catalytic evolution of fungal 8- and 9-dioxygenases (2018), Biochim. Biophys. Acta Mol. Cell Biol. Lipids, 1863, 1378-1387 .
[Seo 2019] Seo, M.J.; Kang, W.R.; Yang, E.J.; Shin, K.C.; Ko, Y.J.; Oh, D.K. Molecular characterization of Penicillium oxalicum 6R,8R-linoleate diol synthase with new regiospecificity (2019), Biochim. Biophys. Acta Mol. Cell Biol. Lipids, 1864, 577-586 .
[Oliw 2018b] Oliw, E.H. Biosynthesis of oxylipins by Rhizoctonia solani with allene oxide and oleate 8S,9S-diol synthase activities (2018), Lipids, 53, 527-537 .